GDNF/RET signaling axis
Organism: Mus musculus. WikiPathways WP4820.
Classified as: regulatory pathway; CAKUT

GDNF-RET signalling is at the core of the signalling network in kidney development. These signalling interactions between the metanephric mesenchyme and the nephric duct are crucial to ensure the induction of the ureter from the nephric duct.

How the pathway is wired:
- Lim1 (Lhx1) leads to cell
- (Ift27, Ift25) stimulates Gli3r
- Gli3r inhibits Grem1
- Grem1 inhibits Bmp4
- Bmp4 inhibits Ret
- Agtr2 inhibits Spry1
- Spry1 inhibits Ret
- (Eya1, Pax2, Sall1) stimulates Gdnf
- Gdnf binds Ret (stimulated by Gfra1)
- Fat4 inhibits Ret:Gfra1:Gdnf complex
- Fat4 binds Ret
- Pax2 stimulates Gata3
- Gata3 stimulates Ret
- (Foxc1, Sox11, Foxc2, Robo2) inhibits Gdnf
- Sox17 stimulates β-cat (Ctnnb1)
- β-cat (Ctnnb1) stimulates Gata3
- Slit2 leads to Robo2

Members (23): Ret, Gfra1, Spry1, Foxc1, Sox17, Eya1, Sox11, Pax2, Sall1, Agtr2, Foxc2, Gdnf, Gata3, Fat4, Robo2, Gli3, Bmp4, Ift27, Ift25, Lhx1, Slit2, Ctnnb1, Grem1

Diagram labels: Maintenance; Metanephric mesenchyme; Repulsion; Nephrogenic cord; Nephric duct
References:
- Kozlov VM et al. (2020) Duplex kidney formation: developmental mechanisms and genetic predisposition. F1000Res. PMID 32030122